Protoporphyrin-IX biosynthesis in Yersinia pseudotuberculosis serotype O:3 (strain YPIII)

Class: Porphyrin-containing compound metabolism

Sub-pathway: 5-aminolevulinate from L-glutamyl-tRNA(Glu)
Step 2 of 2: Glutamate-1-semialdehyde 2,1-aminomutase, gene hemL (YPK_3459), UniProt B1JK22, EC 5.4.3.8
  (S)-4-amino-5-oxopentanoate = 5-aminolevulinate [RHEA:14265]
  Cofactors: pyridoxal 5'-phosphate
  Location: Cytoplasm
  Evidence for the pathway: by sequence model

Sub-pathway: coproporphyrinogen-III from 5-aminolevulinate
Step 2 of 4: Porphobilinogen deaminase, gene hemC (YPK_4016), UniProt B1JPE6, EC 2.5.1.61
  4 porphobilinogen + H2O = hydroxymethylbilane + 4 NH4(+) [RHEA:13185]
  Cofactors: dipyrromethane
  Function: Tetrapolymerization of the monopyrrole PBG into the hydroxymethylbilane pre-uroporphyrinogen in several discrete steps.
  Evidence for the pathway: by sequence model
Step 4 of 4: Uroporphyrinogen decarboxylase, gene hemE (YPK_0351), UniProt B1JJL0, EC 4.1.1.37
  uroporphyrinogen III + 4 H(+) = coproporphyrinogen III + 4 CO2 [RHEA:19865]
  Location: Cytoplasm
  Function: Catalyzes the decarboxylation of four acetate groups of uroporphyrinogen-III to yield coproporphyrinogen-III.
  Evidence for the pathway: by sequence model

Sub-pathway: protoporphyrinogen-IX from coproporphyrinogen-III (O2 route)
Step 1 of 1: Oxygen-dependent coproporphyrinogen-III oxidase, gene hemF (YPK_1393), UniProt B1JSJ6, EC 1.3.3.3
  coproporphyrinogen III + O2 + 2 H(+) = protoporphyrinogen IX + 2 CO2 + 2 H2O [RHEA:18257]
  Cofactors: a divalent metal cation
  Location: Cytoplasm
  Function: Involved in the heme biosynthesis. Catalyzes the aerobic oxidative decarboxylation of propionate groups of rings A and B of coproporphyrinogen-III to yield the vinyl groups in protoporphyrinogen-IX.
  Evidence for the pathway: by sequence model
